A KEGG ortholog group

This ortholog is nose resistant to fluoxetine protein (O-acyltransferase like protein).
KEGG ortholog K29048
Symbol: NRF6, NDG4, OACYL

Genes in model organisms:
  Drosophila melanogaster (fruit fly): CG10182, 3R:complement(<23596561..>23599034) CG10183, CG11353, CG12990, CG13325, CG14204, CG14205, CG14219, 3R:complement(<23593625..>23596273) CG16723, CG17707, CG30471, CG3106, CG32645, 3R:complement(<23590141..>23592769) CG33337, drd, CG42329, CG4576, CG5892, CG9447
  Rattus norvegicus (rat): Oacyl
